Relations of Homo sapiens IQANK1 in Comparative Toxicogenomics Database, through Pathway Commons

IQANK1 is affected by 4,4'-sulfonyldiphenol [PMID 31601247]; BKM120 [PMID 36139627]; N,N-diethyl-m-toluamide [PMID 28991164]; acrylamide [PMID 32763439]; aflatoxin B1 [PMID 30157460]; cisplatin [PMID 27392435]; ethylparaben [PMID 37690743]; fipronil [PMID 28991164]; fulvestrant [PMID 31601247]; sotorasib [PMID 36139627]; trametinib [PMID 36139627].